Pathway figure: Virulence mechanisms of Afa/Dr DAEC
Paper: Pathogenesis of Afa/Dr Diffusely Adhering Escherichia coli. Alain L. Servin. Clin Microbiol Rev. 2005 Apr;18(2):264-292. PMC1082796, FIG. 5
Automatic matches of the figure's words to Homo sapiens gene names (unchecked): PLCG2, CXCL8, PLCG1, IL10

Caption: Virulence mechanisms of Afa/Dr DAEC. (I) In epithelial cells, Afa/Dr DAEC interacts with membrane-bound receptors (circle 1) including the recognition of DAF by Afa/DrDAF adhesins (, ) and of CEACAM1, CEA, and CEACAM6 by Afa/DrCEA adhesins (, ). In the polarized epithelial cells forming epithelium, receptor recognition develops at the apical domain expressing the brush border (arrows indicate the transport pathways of functional proteins in polarized epithelial cells) (, ). (II) The loss of microvilli results from a signaling pathway involving protein tyrosine kinase(s), phospholipase Cγ, phosphatidylinositol 3-kinase, protein kinase C, and an increase in [Ca2+]i (circle 2) (), which controls the rearrangements of brush border-associated F-actin and villin cytoskeletal proteins (circle 3) (, ). The elongation of the microvilli (, ) also involves the activation of Rho GTPase Cdc42 (). Structural lesions in the brush border are accompanied by a decrease in the expression and enzyme activities of functional brush border-associated proteins, including SI, DPP IV, glucose transporter SGLT1, and fructose transporter GLUT5 (circle 3) (, ). The increased paracellular permeability is associated with the reorganization of TJ-associated proteins, ZO-1 and occludin, but does not affect the TER (circle 4) (). (III) A MAPK-dependent signaling mechanism (circle 5) leads to the production of the proinflammatory cytokine IL-8, which triggers the transepithelial migration of PMNLs (circle 6) (). Afa/Dr DAEC bacteria interact with PMNLs (circle 7) (, ). In turn, PMNL transmigration promotes the production of proinflammatory cytokines TNF-α and IL-1β (circle 8) (). The proinflammatory response induces the upregulation of DAF and MICA and abnormal expression of DAF at the basolateral domain (circle 9) (, ). (IV) Internalization occurs in nonpolarized epithelial cells via a mechanism involving lipid rafts and dynamic microtubules (circle 10) (, , , , ). Recognition of α5β1 integrin by Afa/Dr invasins plays a pivotal role in bacterial internalization (, ). Internalized Afa/Dr DAEC bacteria survive within a large, late vacuole (circle 11), which seems to result from the fusion of the early vacuoles, containing one bacterium, that are formed during the initial step of internalization (, , , ).
